Heterotrimeric GTP-binding protein coupled receptor signaling pathway (through_G_alpha_s,_cholera_toxin,_adenylate_cyclase_and_cAMP) ( GPCR signaling (cholera toxin) ) (part 8 of 13)
Source: INOH, through Pathway Commons. Organism: Homo sapiens.
The pairs below are inferred automatically from reactions and complexes. Any citations are for those, not for the pair itself. Where INOH names a whole class, such as kinases, every member is listed, tested or not.

Relations between its molecules:
Found in complexes with one another: FZD4, IL3 [PMID 14734786].
Found in complexes with one another: FZD4, IL4 [PMID 14734786].
Found in complexes with one another: FZD4, IL5 [PMID 14734786].
Found in complexes with one another: FZD4, IL6 [PMID 14734786].
Found in complexes with one another: FZD4, IL7 [PMID 14734786].
Found in complexes with one another: FZD4, IL9 [PMID 14734786].
Found in complexes with one another: FZD4, INHA [PMID 14734786].
Found in complexes with one another: FZD4, INHBA [PMID 14734786].
Found in complexes with one another: FZD4, INHBB [PMID 14734786].
Found in complexes with one another: FZD4, INHBC [PMID 14734786].
Found in complexes with one another: FZD4, INHBE [PMID 14734786].
Found in complexes with one another: FZD4, INS [PMID 14734786].
Found in complexes with one another: FZD4, JAG1 [PMID 14734786].
Found in complexes with one another: FZD4, JAG2 [PMID 14734786].
Found in complexes with one another: FZD4, KITLG [PMID 14734786].
Found in complexes with one another: FZD4, KNG1 [PMID 14734786].
Found in complexes with one another: FZD4, LEP [PMID 14734786].
Found in complexes with one another: FZD4, LHB [PMID 14734786].
Found in complexes with one another: FZD4, LIF [PMID 14734786].
Found in complexes with one another: FZD4, LTA [PMID 14734786].
Found in complexes with one another: FZD4, MLN [PMID 14734786].
Found in complexes with one another: FZD4, MSTN [PMID 14734786].
Found in complexes with one another: FZD4, NDP [PMID 14734786, 19837033].
Found in complexes with one another: FZD4, NGF [PMID 14734786].
Found in complexes with one another: FZD4, NODAL [PMID 14734786].
Found in complexes with one another: FZD4, NPPA [PMID 14734786].
Found in complexes with one another: FZD4, NPY [PMID 14734786].
Found in complexes with one another: FZD4, NRG1 [PMID 14734786].
Found in complexes with one another: FZD4, NRG2 [PMID 14734786].
Found in complexes with one another: FZD4, NRG3 [PMID 14734786].
Found in complexes with one another: FZD4, NRG4 [PMID 14734786].
Found in complexes with one another: FZD4, NTF3 [PMID 14734786].
Found in complexes with one another: FZD4, NTF4 [PMID 14734786].
Found in complexes with one another: FZD4, OXT [PMID 14734786].
Found in complexes with one another: FZD4, PDGFA [PMID 14734786].
Found in complexes with one another: FZD4, PDGFB [PMID 14734786].
Found in complexes with one another: FZD4, POMC [PMID 14734786].
Found in complexes with one another: FZD4, PPY [PMID 14734786].
Found in complexes with one another: FZD4, PRL [PMID 14734786].
Found in complexes with one another: FZD4, PRLH [PMID 14734786].
Found in complexes with one another: FZD4, PYY [PMID 14734786].
Found in complexes with one another: FZD4, SCT [PMID 14734786].
Found in complexes with one another: FZD4, SHH [PMID 14734786].
Found in complexes with one another: FZD4, SST [PMID 14734786].
Found in complexes with one another: FZD4, TAC1 [PMID 14734786].
Found in complexes with one another: FZD4, TAC3 [PMID 14734786].
Found in complexes with one another: FZD4, TGFA [PMID 14734786].
Found in complexes with one another: FZD4, TGFB1 [PMID 14734786].
Found in complexes with one another: FZD4, TGFB2 [PMID 14734786].
Found in complexes with one another: FZD4, TGFB3 [PMID 14734786].
Found in complexes with one another: FZD4, THPO [PMID 14734786].
Found in complexes with one another: FZD4, TNF [PMID 14734786].
Found in complexes with one another: FZD4, TNFSF10 [PMID 14734786].
Found in complexes with one another: FZD4, TRH [PMID 14734786].
Found in complexes with one another: FZD4, TSHB [PMID 14734786].
Found in complexes with one another: FZD4, TXLNA [PMID 14734786].
Found in complexes with one another: FZD4, VEGFA [PMID 14734786].
Found in complexes with one another: FZD4, VEGFB [PMID 14734786].
Found in complexes with one another: FZD4, VEGFC [PMID 14734786].
Found in complexes with one another: FZD4, VEGFD [PMID 14734786].
Found in complexes with one another: FZD4, VIP [PMID 14734786].
Found in complexes with one another: FZD4, WNT1 [PMID 14734786].
Found in complexes with one another: FZD4, WNT10A [PMID 14734786].
Found in complexes with one another: FZD4, WNT10B [PMID 14734786].
Found in complexes with one another: FZD4, WNT11 [PMID 14734786].
Found in complexes with one another: FZD4, WNT16 [PMID 14734786].
Found in complexes with one another: FZD4, WNT2 [PMID 14734786].
Found in complexes with one another: FZD4, WNT2B [PMID 14734786].
Found in complexes with one another: FZD4, WNT3 [PMID 14734786].
Found in complexes with one another: FZD4, WNT3A [PMID 14734786].
Found in complexes with one another: FZD4, WNT4 [PMID 14734786].
Found in complexes with one another: FZD4, WNT5A [PMID 14734786].
Found in complexes with one another: FZD4, WNT5B [PMID 14734786].
Found in complexes with one another: FZD4, WNT6 [PMID 14734786].
Found in complexes with one another: FZD4, WNT7A [PMID 14734786].
Found in complexes with one another: FZD4, WNT7B [PMID 14734786].
Found in complexes with one another: FZD4, WNT8A [PMID 14734786].
Found in complexes with one another: FZD4, WNT8B [PMID 14734786].
Found in complexes with one another: FZD4, WNT9A [PMID 14734786].
Found in complexes with one another: FZD4, WNT9B [PMID 14734786].
Found in complexes with one another: FZD5, GNAS, GNB3, GNGT2 [PMID 14734786].
Found in complexes with one another: FZD5, GNB5 [PMID 14734786].
Found in complexes with one another: AGT, FZD5 [PMID 14734786].
Found in complexes with one another: AREG, FZD5 [PMID 14734786].
Found in complexes with one another: AVP, FZD5 [PMID 14734786].
Found in complexes with one another: BDNF, FZD5 [PMID 14734786].
Found in complexes with one another: BMP10, FZD5 [PMID 14734786].
Found in complexes with one another: BMP15, FZD5 [PMID 14734786].
Found in complexes with one another: BMP2, FZD5 [PMID 14734786].
Found in complexes with one another: BMP3, FZD5 [PMID 14734786].
Found in complexes with one another: BMP4, FZD5 [PMID 14734786].
Found in complexes with one another: BMP5, FZD5 [PMID 14734786].
Found in complexes with one another: BMP6, FZD5 [PMID 14734786].
Found in complexes with one another: BMP7, FZD5 [PMID 14734786].
Found in complexes with one another: BMP8B, FZD5 [PMID 14734786].
Found in complexes with one another: BTC, FZD5 [PMID 14734786].
Found in complexes with one another: CALCA, FZD5 [PMID 14734786].
Found in complexes with one another: CALCB, FZD5 [PMID 14734786].
Found in complexes with one another: CCK, FZD5 [PMID 14734786].
Found in complexes with one another: CD40LG, FZD5 [PMID 14734786].
Found in complexes with one another: CD80, FZD5 [PMID 14734786].
Found in complexes with one another: CD86, FZD5 [PMID 14734786].
Found in complexes with one another: CGA, FZD5 [PMID 14734786].
Found in complexes with one another: CRH, FZD5 [PMID 14734786].
Found in complexes with one another: CSF2, FZD5 [PMID 14734786].
Found in complexes with one another: CSF3, FZD5 [PMID 14734786].
Found in complexes with one another: CXCL8, FZD5 [PMID 14734786].
Found in complexes with one another: DBI, FZD5 [PMID 14734786].
Found in complexes with one another: DHH, FZD5 [PMID 14734786].
Found in complexes with one another: DLL1, FZD5 [PMID 14734786].
Found in complexes with one another: DLL3, FZD5 [PMID 14734786].
Found in complexes with one another: DLL4, FZD5 [PMID 14734786].
Found in complexes with one another: EDN1, FZD5 [PMID 14734786].
Found in complexes with one another: EDN2, FZD5 [PMID 14734786].
Found in complexes with one another: EDN3, FZD5 [PMID 14734786].
Found in complexes with one another: EGF, FZD5 [PMID 14734786].
Found in complexes with one another: EPO, FZD5 [PMID 14734786].
Found in complexes with one another: EREG, FZD5 [PMID 14734786].
Found in complexes with one another: FASLG, FZD5 [PMID 14734786].
Found in complexes with one another: FGF1, FZD5 [PMID 14734786].
Found in complexes with one another: FGF10, FZD5 [PMID 14734786].
Found in complexes with one another: FGF11, FZD5 [PMID 14734786].
Found in complexes with one another: FGF13, FZD5 [PMID 14734786].
Found in complexes with one another: FGF14, FZD5 [PMID 14734786].
Found in complexes with one another: FGF16, FZD5 [PMID 14734786].
Found in complexes with one another: FGF17, FZD5 [PMID 14734786].
Found in complexes with one another: FGF18, FZD5 [PMID 14734786].
Found in complexes with one another: FGF19, FZD5 [PMID 14734786].
Found in complexes with one another: FGF2, FZD5 [PMID 14734786].
Found in complexes with one another: FGF20, FZD5 [PMID 14734786].
Found in complexes with one another: FGF21, FZD5 [PMID 14734786].
Found in complexes with one another: FGF22, FZD5 [PMID 14734786].
Found in complexes with one another: FGF23, FZD5 [PMID 14734786].
Found in complexes with one another: FGF3, FZD5 [PMID 14734786].
Found in complexes with one another: FGF4, FZD5 [PMID 14734786].
Found in complexes with one another: FGF5, FZD5 [PMID 14734786].
Found in complexes with one another: FGF6, FZD5 [PMID 14734786].
Found in complexes with one another: FGF7, FZD5 [PMID 14734786].
Found in complexes with one another: FGF8, FZD5 [PMID 14734786].
Found in complexes with one another: FGF9, FZD5 [PMID 14734786].
Found in complexes with one another: FSHB, FZD5 [PMID 14734786].
Found in complexes with one another: FZD5, GAL [PMID 14734786].
Found in complexes with one another: FZD5, GAST [PMID 14734786].
Found in complexes with one another: FZD5, GCG [PMID 14734786].
Found in complexes with one another: FZD5, GDF10 [PMID 14734786].
Found in complexes with one another: FZD5, GDF11 [PMID 14734786].
Found in complexes with one another: FZD5, GDF2 [PMID 14734786].
Found in complexes with one another: FZD5, GDF3 [PMID 14734786].
Found in complexes with one another: FZD5, GDF5 [PMID 14734786].
Found in complexes with one another: FZD5, GDF6 [PMID 14734786].
Found in complexes with one another: FZD5, GDF7 [PMID 14734786].
Found in complexes with one another: FZD5, GDF9 [PMID 14734786].
Found in complexes with one another: FZD5, GDNF [PMID 14734786].
Found in complexes with one another: FZD5, GH1 [PMID 14734786].
Found in complexes with one another: FZD5, GHRH [PMID 14734786].
Found in complexes with one another: FZD5, GIP [PMID 14734786].
Found in complexes with one another: FZD5, GNRH1 [PMID 14734786].
Found in complexes with one another: FZD5, GRP [PMID 14734786].
Found in complexes with one another: FZD5, HBEGF [PMID 14734786].
Found in complexes with one another: FZD5, HGF [PMID 14734786].
Found in complexes with one another: FZD5, IFNA1 [PMID 14734786].
Found in complexes with one another: FZD5, IFNA10 [PMID 14734786].
Found in complexes with one another: FZD5, IFNA13 [PMID 14734786].
Found in complexes with one another: FZD5, IFNA14 [PMID 14734786].
Found in complexes with one another: FZD5, IFNA16 [PMID 14734786].
Found in complexes with one another: FZD5, IFNA17 [PMID 14734786].
Found in complexes with one another: FZD5, IFNA2 [PMID 14734786].
Found in complexes with one another: FZD5, IFNA21 [PMID 14734786].
Found in complexes with one another: FZD5, IFNA4 [PMID 14734786].
Found in complexes with one another: FZD5, IFNA5 [PMID 14734786].
Found in complexes with one another: FZD5, IFNA6 [PMID 14734786].
Found in complexes with one another: FZD5, IFNA7 [PMID 14734786].
Found in complexes with one another: FZD5, IFNA8 [PMID 14734786].
Found in complexes with one another: FZD5, IFNB1 [PMID 14734786].
Found in complexes with one another: FZD5, IFNG [PMID 14734786].
Found in complexes with one another: FZD5, IFNW1 [PMID 14734786].
Found in complexes with one another: FZD5, IGF1 [PMID 14734786].
Found in complexes with one another: FZD5, IGF2 [PMID 14734786].
Found in complexes with one another: FZD5, IHH [PMID 14734786].
Found in complexes with one another: FZD5, IL10 [PMID 14734786].
Found in complexes with one another: FZD5, IL11 [PMID 14734786].
Found in complexes with one another: FZD5, IL12A [PMID 14734786].
Found in complexes with one another: FZD5, IL12B [PMID 14734786].
Found in complexes with one another: FZD5, IL13 [PMID 14734786].
Found in complexes with one another: FZD5, IL15 [PMID 14734786].
Found in complexes with one another: FZD5, IL16 [PMID 14734786].
Found in complexes with one another: FZD5, IL17A [PMID 14734786].
Found in complexes with one another: FZD5, IL18 [PMID 14734786].
Found in complexes with one another: FZD5, IL1A [PMID 14734786].
Found in complexes with one another: FZD5, IL1B [PMID 14734786].
Found in complexes with one another: FZD5, IL3 [PMID 14734786].
Found in complexes with one another: FZD5, IL4 [PMID 14734786].
Found in complexes with one another: FZD5, IL5 [PMID 14734786].
Found in complexes with one another: FZD5, IL6 [PMID 14734786].
Found in complexes with one another: FZD5, IL7 [PMID 14734786].
Found in complexes with one another: FZD5, IL9 [PMID 14734786].
Found in complexes with one another: FZD5, INHA [PMID 14734786].
Found in complexes with one another: FZD5, INHBA [PMID 14734786].
Found in complexes with one another: FZD5, INHBB [PMID 14734786].
Found in complexes with one another: FZD5, INHBC [PMID 14734786].
Found in complexes with one another: FZD5, INHBE [PMID 14734786].
Found in complexes with one another: FZD5, INS [PMID 14734786].
Found in complexes with one another: FZD5, JAG1 [PMID 14734786].
Found in complexes with one another: FZD5, JAG2 [PMID 14734786].
Found in complexes with one another: FZD5, KITLG [PMID 14734786].
Found in complexes with one another: FZD5, KNG1 [PMID 14734786].
Found in complexes with one another: FZD5, LEP [PMID 14734786].
Found in complexes with one another: FZD5, LHB [PMID 14734786].
Found in complexes with one another: FZD5, LIF [PMID 14734786].
Found in complexes with one another: FZD5, LTA [PMID 14734786].
Found in complexes with one another: FZD5, MLN [PMID 14734786].
Found in complexes with one another: FZD5, MSTN [PMID 14734786].
Found in complexes with one another: FZD5, NDP [PMID 14734786].
Found in complexes with one another: FZD5, NGF [PMID 14734786].
Found in complexes with one another: FZD5, NODAL [PMID 14734786].
Found in complexes with one another: FZD5, NPPA [PMID 14734786].
Found in complexes with one another: FZD5, NPY [PMID 14734786].
Found in complexes with one another: FZD5, NRG1 [PMID 14734786].
Found in complexes with one another: FZD5, NRG2 [PMID 14734786].
Found in complexes with one another: FZD5, NRG3 [PMID 14734786].
Found in complexes with one another: FZD5, NRG4 [PMID 14734786].
Found in complexes with one another: FZD5, NTF3 [PMID 14734786].
Found in complexes with one another: FZD5, NTF4 [PMID 14734786].
Found in complexes with one another: FZD5, OXT [PMID 14734786].
Found in complexes with one another: FZD5, PDGFA [PMID 14734786].
Found in complexes with one another: FZD5, PDGFB [PMID 14734786].
Found in complexes with one another: FZD5, POMC [PMID 14734786].
Found in complexes with one another: FZD5, PPY [PMID 14734786].
Found in complexes with one another: FZD5, PRL [PMID 14734786].
Found in complexes with one another: FZD5, PRLH [PMID 14734786].
Found in complexes with one another: FZD5, PYY [PMID 14734786].
Found in complexes with one another: FZD5, SCT [PMID 14734786].
Found in complexes with one another: FZD5, SHH [PMID 14734786].
Found in complexes with one another: FZD5, SST [PMID 14734786].
Found in complexes with one another: FZD5, TAC1 [PMID 14734786].
Found in complexes with one another: FZD5, TAC3 [PMID 14734786].
Found in complexes with one another: FZD5, TGFA [PMID 14734786].
Found in complexes with one another: FZD5, TGFB1 [PMID 14734786].
Found in complexes with one another: FZD5, TGFB2 [PMID 14734786].
Found in complexes with one another: FZD5, TGFB3 [PMID 14734786].
Found in complexes with one another: FZD5, THPO [PMID 14734786].
Found in complexes with one another: FZD5, TNF [PMID 14734786].
Found in complexes with one another: FZD5, TNFSF10 [PMID 14734786].
Found in complexes with one another: FZD5, TRH [PMID 14734786].
Found in complexes with one another: FZD5, TSHB [PMID 14734786].
Found in complexes with one another: FZD5, TXLNA [PMID 14734786].
Found in complexes with one another: FZD5, VEGFA [PMID 14734786].
Found in complexes with one another: FZD5, VEGFB [PMID 14734786].
Found in complexes with one another: FZD5, VEGFC [PMID 14734786].
Found in complexes with one another: FZD5, VEGFD [PMID 14734786].
Found in complexes with one another: FZD5, VIP [PMID 14734786].
Found in complexes with one another: FZD5, WNT1 [PMID 14734786].
Found in complexes with one another: FZD5, WNT10A [PMID 14734786].
Found in complexes with one another: FZD5, WNT10B [PMID 14734786].
Found in complexes with one another: FZD5, WNT11 [PMID 14734786].
Found in complexes with one another: FZD5, WNT16 [PMID 14734786].
Found in complexes with one another: FZD5, WNT2 [PMID 14734786].
Found in complexes with one another: FZD5, WNT2B [PMID 14734786].
Found in complexes with one another: FZD5, WNT3 [PMID 14734786].
Found in complexes with one another: FZD5, WNT3A [PMID 14734786].
Found in complexes with one another: FZD5, WNT4 [PMID 14734786].
Found in complexes with one another: FZD5, WNT5A [PMID 14734786].
Found in complexes with one another: FZD5, WNT5B [PMID 14734786].
Found in complexes with one another: FZD5, WNT6 [PMID 14734786].
Found in complexes with one another: FZD5, WNT7A [PMID 14734786].
Found in complexes with one another: FZD5, WNT7B [PMID 14734786].
Found in complexes with one another: FZD5, WNT8A [PMID 14734786].
Found in complexes with one another: FZD5, WNT8B [PMID 14734786].
Found in complexes with one another: FZD5, WNT9A [PMID 14734786].
Found in complexes with one another: FZD5, WNT9B [PMID 14734786].
Found in complexes with one another: FZD6, GNAS, GNB3, GNGT2 [PMID 14734786].
Found in complexes with one another: FZD6, GNB5 [PMID 14734786].
Found in complexes with one another: AGT, FZD6 [PMID 14734786].
Found in complexes with one another: AREG, FZD6 [PMID 14734786].
Found in complexes with one another: AVP, FZD6 [PMID 14734786].
Found in complexes with one another: BDNF, FZD6 [PMID 14734786].
Found in complexes with one another: BMP10, FZD6 [PMID 14734786].
Found in complexes with one another: BMP15, FZD6 [PMID 14734786].
Found in complexes with one another: BMP2, FZD6 [PMID 14734786].
Found in complexes with one another: BMP3, FZD6 [PMID 14734786].
Found in complexes with one another: BMP4, FZD6 [PMID 14734786].
Found in complexes with one another: BMP5, FZD6 [PMID 14734786].
Found in complexes with one another: BMP6, FZD6 [PMID 14734786].
Found in complexes with one another: BMP7, FZD6 [PMID 14734786].
Found in complexes with one another: BMP8B, FZD6 [PMID 14734786].
Found in complexes with one another: BTC, FZD6 [PMID 14734786].
Found in complexes with one another: CALCA, FZD6 [PMID 14734786].
Found in complexes with one another: CALCB, FZD6 [PMID 14734786].
Found in complexes with one another: CCK, FZD6 [PMID 14734786].
Found in complexes with one another: CD40LG, FZD6 [PMID 14734786].
Found in complexes with one another: CD80, FZD6 [PMID 14734786].
Found in complexes with one another: CD86, FZD6 [PMID 14734786].
Found in complexes with one another: CGA, FZD6 [PMID 14734786].
Found in complexes with one another: CRH, FZD6 [PMID 14734786].
Found in complexes with one another: CSF2, FZD6 [PMID 14734786].
Found in complexes with one another: CSF3, FZD6 [PMID 14734786].
Found in complexes with one another: CXCL8, FZD6 [PMID 14734786].
Found in complexes with one another: DBI, FZD6 [PMID 14734786].
Found in complexes with one another: DHH, FZD6 [PMID 14734786].
Found in complexes with one another: DLL1, FZD6 [PMID 14734786].
Found in complexes with one another: DLL3, FZD6 [PMID 14734786].
Found in complexes with one another: DLL4, FZD6 [PMID 14734786].
Found in complexes with one another: EDN1, FZD6 [PMID 14734786].
Found in complexes with one another: EDN2, FZD6 [PMID 14734786].
Found in complexes with one another: EDN3, FZD6 [PMID 14734786].
Found in complexes with one another: EGF, FZD6 [PMID 14734786].
Found in complexes with one another: EPO, FZD6 [PMID 14734786].
Found in complexes with one another: EREG, FZD6 [PMID 14734786].
Found in complexes with one another: FASLG, FZD6 [PMID 14734786].
Found in complexes with one another: FGF1, FZD6 [PMID 14734786].
Found in complexes with one another: FGF10, FZD6 [PMID 14734786].
Found in complexes with one another: FGF11, FZD6 [PMID 14734786].
Found in complexes with one another: FGF13, FZD6 [PMID 14734786].
Found in complexes with one another: FGF14, FZD6 [PMID 14734786].
Found in complexes with one another: FGF16, FZD6 [PMID 14734786].
Found in complexes with one another: FGF17, FZD6 [PMID 14734786].
Found in complexes with one another: FGF18, FZD6 [PMID 14734786].
Found in complexes with one another: FGF19, FZD6 [PMID 14734786].
Found in complexes with one another: FGF2, FZD6 [PMID 14734786].
Found in complexes with one another: FGF20, FZD6 [PMID 14734786].
Found in complexes with one another: FGF21, FZD6 [PMID 14734786].
Found in complexes with one another: FGF22, FZD6 [PMID 14734786].
Found in complexes with one another: FGF23, FZD6 [PMID 14734786].
Found in complexes with one another: FGF3, FZD6 [PMID 14734786].
Found in complexes with one another: FGF4, FZD6 [PMID 14734786].
Found in complexes with one another: FGF5, FZD6 [PMID 14734786].
Found in complexes with one another: FGF6, FZD6 [PMID 14734786].
Found in complexes with one another: FGF7, FZD6 [PMID 14734786].
Found in complexes with one another: FGF8, FZD6 [PMID 14734786].
Found in complexes with one another: FGF9, FZD6 [PMID 14734786].
Found in complexes with one another: FSHB, FZD6 [PMID 14734786].
Found in complexes with one another: FZD6, GAL [PMID 14734786].
Found in complexes with one another: FZD6, GAST [PMID 14734786].
Found in complexes with one another: FZD6, GCG [PMID 14734786].
Found in complexes with one another: FZD6, GDF10 [PMID 14734786].
Found in complexes with one another: FZD6, GDF11 [PMID 14734786].
Found in complexes with one another: FZD6, GDF2 [PMID 14734786].
Found in complexes with one another: FZD6, GDF3 [PMID 14734786].
Found in complexes with one another: FZD6, GDF5 [PMID 14734786].
Found in complexes with one another: FZD6, GDF6 [PMID 14734786].
Found in complexes with one another: FZD6, GDF7 [PMID 14734786].
Found in complexes with one another: FZD6, GDF9 [PMID 14734786].
Found in complexes with one another: FZD6, GDNF [PMID 14734786].
Found in complexes with one another: FZD6, GH1 [PMID 14734786].
Found in complexes with one another: FZD6, GHRH [PMID 14734786].
Found in complexes with one another: FZD6, GIP [PMID 14734786].
Found in complexes with one another: FZD6, GNRH1 [PMID 14734786].
Found in complexes with one another: FZD6, GRP [PMID 14734786].
Found in complexes with one another: FZD6, HBEGF [PMID 14734786].
Found in complexes with one another: FZD6, HGF [PMID 14734786].
Found in complexes with one another: FZD6, IFNA1 [PMID 14734786].
Found in complexes with one another: FZD6, IFNA10 [PMID 14734786].
Found in complexes with one another: FZD6, IFNA13 [PMID 14734786].
Found in complexes with one another: FZD6, IFNA14 [PMID 14734786].
Found in complexes with one another: FZD6, IFNA16 [PMID 14734786].
Found in complexes with one another: FZD6, IFNA17 [PMID 14734786].
Found in complexes with one another: FZD6, IFNA2 [PMID 14734786].
Found in complexes with one another: FZD6, IFNA21 [PMID 14734786].
Found in complexes with one another: FZD6, IFNA4 [PMID 14734786].
Found in complexes with one another: FZD6, IFNA5 [PMID 14734786].
Found in complexes with one another: FZD6, IFNA6 [PMID 14734786].
Found in complexes with one another: FZD6, IFNA7 [PMID 14734786].
Found in complexes with one another: FZD6, IFNA8 [PMID 14734786].
Found in complexes with one another: FZD6, IFNB1 [PMID 14734786].
Found in complexes with one another: FZD6, IFNG [PMID 14734786].
Found in complexes with one another: FZD6, IFNW1 [PMID 14734786].
Found in complexes with one another: FZD6, IGF1 [PMID 14734786].
Found in complexes with one another: FZD6, IGF2 [PMID 14734786].
Found in complexes with one another: FZD6, IHH [PMID 14734786].
Found in complexes with one another: FZD6, IL10 [PMID 14734786].
Found in complexes with one another: FZD6, IL11 [PMID 14734786].
Found in complexes with one another: FZD6, IL12A [PMID 14734786].
Found in complexes with one another: FZD6, IL12B [PMID 14734786].
Found in complexes with one another: FZD6, IL13 [PMID 14734786].
Found in complexes with one another: FZD6, IL15 [PMID 14734786].
Found in complexes with one another: FZD6, IL16 [PMID 14734786].
Found in complexes with one another: FZD6, IL17A [PMID 14734786].
Found in complexes with one another: FZD6, IL18 [PMID 14734786].
Found in complexes with one another: FZD6, IL1A [PMID 14734786].
Found in complexes with one another: FZD6, IL1B [PMID 14734786].
Found in complexes with one another: FZD6, IL3 [PMID 14734786].
Found in complexes with one another: FZD6, IL4 [PMID 14734786].
Found in complexes with one another: FZD6, IL5 [PMID 14734786].
Found in complexes with one another: FZD6, IL6 [PMID 14734786].
Found in complexes with one another: FZD6, IL7 [PMID 14734786].
Found in complexes with one another: FZD6, IL9 [PMID 14734786].
Found in complexes with one another: FZD6, INHA [PMID 14734786].
Found in complexes with one another: FZD6, INHBA [PMID 14734786].
Found in complexes with one another: FZD6, INHBB [PMID 14734786].
Found in complexes with one another: FZD6, INHBC [PMID 14734786].
Found in complexes with one another: FZD6, INHBE [PMID 14734786].
Found in complexes with one another: FZD6, INS [PMID 14734786].
Found in complexes with one another: FZD6, JAG1 [PMID 14734786].
Found in complexes with one another: FZD6, JAG2 [PMID 14734786].
Found in complexes with one another: FZD6, KITLG [PMID 14734786].
Found in complexes with one another: FZD6, KNG1 [PMID 14734786].
Found in complexes with one another: FZD6, LEP [PMID 14734786].
Found in complexes with one another: FZD6, LHB [PMID 14734786].
Found in complexes with one another: FZD6, LIF [PMID 14734786].
Found in complexes with one another: FZD6, LTA [PMID 14734786].
Found in complexes with one another: FZD6, MLN [PMID 14734786].
Found in complexes with one another: FZD6, MSTN [PMID 14734786].
Found in complexes with one another: FZD6, NDP [PMID 14734786].
Found in complexes with one another: FZD6, NGF [PMID 14734786].
Found in complexes with one another: FZD6, NODAL [PMID 14734786].
Found in complexes with one another: FZD6, NPPA [PMID 14734786].
Found in complexes with one another: FZD6, NPY [PMID 14734786].
Found in complexes with one another: FZD6, NRG1 [PMID 14734786].
Found in complexes with one another: FZD6, NRG2 [PMID 14734786].
Found in complexes with one another: FZD6, NRG3 [PMID 14734786].
Found in complexes with one another: FZD6, NRG4 [PMID 14734786].
Found in complexes with one another: FZD6, NTF3 [PMID 14734786].
Found in complexes with one another: FZD6, NTF4 [PMID 14734786].
Found in complexes with one another: FZD6, OXT [PMID 14734786].
Found in complexes with one another: FZD6, PDGFA [PMID 14734786].
Found in complexes with one another: FZD6, PDGFB [PMID 14734786].
Found in complexes with one another: FZD6, POMC [PMID 14734786].
Found in complexes with one another: FZD6, PPY [PMID 14734786].
Found in complexes with one another: FZD6, PRL [PMID 14734786].
Found in complexes with one another: FZD6, PRLH [PMID 14734786].
Found in complexes with one another: FZD6, PYY [PMID 14734786].
Found in complexes with one another: FZD6, SCT [PMID 14734786].
Found in complexes with one another: FZD6, SHH [PMID 14734786].
Found in complexes with one another: FZD6, SST [PMID 14734786].
Found in complexes with one another: FZD6, TAC1 [PMID 14734786].
Found in complexes with one another: FZD6, TAC3 [PMID 14734786].
Found in complexes with one another: FZD6, TGFA [PMID 14734786].
Found in complexes with one another: FZD6, TGFB1 [PMID 14734786].
Found in complexes with one another: FZD6, TGFB2 [PMID 14734786].
Found in complexes with one another: FZD6, TGFB3 [PMID 14734786].
Found in complexes with one another: FZD6, THPO [PMID 14734786].
Found in complexes with one another: FZD6, TNF [PMID 14734786].
Found in complexes with one another: FZD6, TNFSF10 [PMID 14734786].
Found in complexes with one another: FZD6, TRH [PMID 14734786].
Found in complexes with one another: FZD6, TSHB [PMID 14734786].
Found in complexes with one another: FZD6, TXLNA [PMID 14734786].
Found in complexes with one another: FZD6, VEGFA [PMID 14734786].
Found in complexes with one another: FZD6, VEGFB [PMID 14734786].
Found in complexes with one another: FZD6, VEGFC [PMID 14734786].
Found in complexes with one another: FZD6, VEGFD [PMID 14734786].
Found in complexes with one another: FZD6, VIP [PMID 14734786].
Found in complexes with one another: FZD6, WNT1 [PMID 14734786].
Found in complexes with one another: FZD6, WNT10A [PMID 14734786].
Found in complexes with one another: FZD6, WNT10B [PMID 14734786].
Found in complexes with one another: FZD6, WNT11 [PMID 14734786].
Found in complexes with one another: FZD6, WNT16 [PMID 14734786].
Found in complexes with one another: FZD6, WNT2 [PMID 14734786].
Found in complexes with one another: FZD6, WNT2B [PMID 14734786].
Found in complexes with one another: FZD6, WNT3 [PMID 14734786].
Found in complexes with one another: FZD6, WNT3A [PMID 14734786].
Found in complexes with one another: FZD6, WNT4 [PMID 14734786].
Found in complexes with one another: FZD6, WNT5A [PMID 14734786].
Found in complexes with one another: FZD6, WNT5B [PMID 14734786].
Found in complexes with one another: FZD6, WNT6 [PMID 14734786].
Found in complexes with one another: FZD6, WNT7A [PMID 14734786].
Found in complexes with one another: FZD6, WNT7B [PMID 14734786].
Found in complexes with one another: FZD6, WNT8A [PMID 14734786].
Found in complexes with one another: FZD6, WNT8B [PMID 14734786].